Differences in the biosynthesis of amino acids and flavonoid biosynthesis pathway bitter metabolites among CX, LHT, and LJL
Metabolomics analysis reveals the bitter active ingredients in Lonicera caerulea L. Ling Zhu, et al. Front Nutr. 2025;12(NA). PMC12488568, F6

Differences in the biosynthesis of amino acids and flavonoid biosynthesis pathway bitter metabolites among CX, LHT, and LJL. The rectangles represent different varieties of blue honeysuckle. Colors are based on accumulation levels of metabolites, where red represents high accumulation and blue represents low accumulation
